Pathway figure: ΔNp63A and microRNAs: leveraging the epithelial-mesenchymal transition
Paper: ΔNp63α and microRNAs: leveraging the epithelial-mesenchymal transition. Andrew J. Stacy, et al. Oncotarget. 2017 Jan 10;8(2):2114-2129. PMC5356785, F1
Automatic matches of the figure's words to Homo sapiens gene names (unchecked): MTOR, PDK1, GSK3B, SMAD2, SMAD4, CTNNB1, PTEN, ZEB1
Automatic matches of the figure's words to Mus musculus gene names (unchecked): Mtor, Pdk1, Gsk3b, Smad2, Smad4, Ctnnb1, Pten, Csl, Zeb1

Caption: Notch signaling results in the transcriptional upregulation of NF-κB, which induces EMT by upregulating SNAIL1 and by inducing stabilization of β-catenin. TGFβ activates SMAD proteins to promote transcription of the EMT transcription factors SNAILl, SLUG, ZEB, and TWIST. Additionally, TGFβ crosstalk with the Wnt pathway occurs through the PI3K/AKT pathway. Wnt signaling stabilizes β-catenin expression, allowing it to form a transcriptional complex with TCF/LEF to upregulate EMT regulators such as Snail, Slug, and Vimentin.
